MNXR170452: 4alpha-methylsterol monooxygenase

Reaction: 6 Fe(II)-[cytochrome b5] + 4,4-dimethyl-5alpha-cholest-7-en-3beta-ol + 3 O2 = 6 Fe(III)-[cytochrome b5] + 4alpha-carboxy-4beta-methyl-5alpha-cholest-7-ene-3beta-ol + 4 H2O
Not balanced or not checked.
EC numbers: 1.14.18.9 (4alpha-methylsterol monooxygenase)

The same reaction in each source database:
- Rhea 55220: 4,4-dimethyl-5alpha-cholest-7-en-3beta-ol + 6 Fe(II)-[cytochrome b5] + 3 O2 + 5 H(+) = 4alpha-carboxy-4beta-methyl-5alpha-cholest-7-ene-3beta-ol + 6 Fe(III)-[cytochrome b5] + 4 H2O
